hsa-miR-2681-3p
Mus musculus, miRTarBase

Content: experimentally tested microRNA to target interactions; genes are those of the organism named

Weak evidence from HITS-CLIP聽, PMID 24038734 (1):
Map4
